Regulon: NagR regulon
Species: Bifidobacterium breve DSM 20213
Database: RegPrecise 3
Biological process: Lacto-N-biose utilization; Galacto-N-biose utilization
Effector: N-acetylglucosamine-6-phosphate
Regulator family: ROK
Regulator locus tag: BIFBRE_01707
Regulog: NagR - Bifidobacteriaceae
Regulator type: Transcription factor
Size: 11 genes in 6 operons
Method: comparative genomics reconstruction; positions are relative to the first gene's start codon

Regulated operons:
- nahK-galE2. Site: TTATGTATATATACTTAACAAAT at -69 (score 4.8). Genes: nahK (BIFBRE_00337): N-acetylhexosamine 1-kinase (EC:2.7.1.162); galE2 (BIFBRE_00338): UDP-glucose 4-epimerase (EC 5.1.3.2).
- galT2. Site: AATTGTTAGGGTAATTAACAATA at -40 (score 5.9). Genes: galT2 (BIFBRE_00635): UDP-glucose--hexose-1-phosphate uridylyltransferase (EC:2.7.7.12).
- lnbA-lnbB-lnbC-lnpA. Sites: CTTTGTAAGGAGTATTAATAAAA at -184 (score 4.6); AATTGTTAGTTAGGTTGACAATA at -96 (score 5.2). Genes: lnbA (BIFBRE_00332): Predicted galacto-N-biose-/lacto-N-biose ABC transporter, substrate-binding protein; lnbB (BIFBRE_00333): Predicted galacto-N-biose-/lacto-N-biose ABC transporter, permease component 1; lnbC (BIFBRE_00334): Predicted galacto-N-biose-/lacto-N-biose ABC transporter, permease component 2; lnpA (BIFBRE_00335): 1,3-beta-galactosyl-N-acetylhexosamine phosphorylase (EC:2.4.1.211).
- nagK. Site: ATTTGTTAAGATAGTTGTCAATA at -78 (score 5.3). Genes: nagK (BIFBRE_01708): Predicted N-acetyl-glucosamine kinase, ROK family (EC 2.7.1.59).
- nagR. Sites: ATTTGTTAATACTACTTACAATT at -196 (score 6); ATTAGTGAAGTTCCCTAACAGAT at -116 (score 5.5). Genes: nagR (BIFBRE_01707): Transciptional regulator of lacto-N-biose and galacto-N-biose utilization, ROK family.
- nagB-nagA. Sites: ATCTGTTAGGGAACTTCACTAAT at -180 (score 5.5); AATTGTAAGTAGTATTAACAAAT at -100 (score 6). Genes: nagB (BIFBRE_01706): Glucosamine-6-phosphate deaminase (EC 3.5.99.6); nagA (BIFBRE_01705): N-acetylglucosamine-6-phosphate deacetylase (EC 3.5.1.25).
